A KEGG ortholog group

[Reactions catalysed]
- UDP-2,4-diacetamido-2,4,6-trideoxy-beta-L-idose <=> UDP-2,4-diacetamido-2,4,6-trideoxy-beta-L-gulose (R12563)

[Pathways]
- O-Antigen nucleotide sugar biosynthesis (map00541)
- Metabolic pathways (map01100)
- Biosynthesis of nucleotide sugars (map01250)

[Modules]
- CMP-8eLeg5Ac7Ac biosynthesis, UDP-GlcNAc => CMP-8eLeg5Ac7Ac (M01008)

This ortholog is UDP-2,4-diacetamido-2,4,6-trideoxy-beta-L-idose 2-epimerase.
KEGG ortholog K24282
Symbol: elg3
EC: 5.1.3.-

[Cross-references]
- COG: COG0381

[References]
- Perepelov AV et al. Structure of the O-antigen and characterization of the O-antigen gene cluster of Escherichia coli O108 containing 5,7-diacetamido-3,5,7,9-tetradeoxy-L-glycero-D-galacto-non-2-ulosonic (8-epilegionaminic) acid. Biochemistry (Mosc) 75:19-24 (2010) doi:10.1134/s0006297910010037
- DebRoy C et al. Comparison of O-Antigen Gene Clusters of All O-Serogroups of Escherichia coli and Proposal for Adopting a New Nomenclature for O-Typing. PLoS One 11:e0147434 (2016) doi:10.1371/journal.pone.0147434
